MNXR178164: MCPTAP-RXN.c

Reaction: TAP-GLU (MNXM683404) + methanol (MNXM729799) = TAP-GLUME (MNXM683405) + H2O (WATER)
Not balanced or not checked.
EC numbers: 3.1.1.-

The same reaction in each source database:
- ModelSEED rxn27988 (MCPTAP-RXN.c): H2O + TAP-GLUME = Methanol + TAP-GLU
